Reaction: D-glutamate(1-) (CHEBI:29986) + pyruvate (CHEBI:15361) => 2-oxoglutarate(2-) (CHEBI:16810) + D-alanine zwitterion (CHEBI:57416)

Mechanism proposal 1 (rating 3 of 3): Upon binding of a substrate amino acid, a transaldimation reaction occurs, releasing Lys145 from the internal aldimine and forming an external aldimine between the substrate and PLP cofactor. Lys145 then acts as the general base in the next step, driving the 1,3 prototropic shift that converts the internal aldimine into a ketimine intermediate. Next, this ketimine is hydrolysed to form pyridoxamine phosphate and an alpha-keto acid. The second half of the reaction is the reversal of these steps with a different keto acid.
Step 1. The amine of the substrate L-glutamate attacks the PLP cofactor in a nucleophilic addition and the bound Lys145 deprotonates the newly attached amine.
Step 2. The secondary amine that results from the initial attack initiates an elimination of the covalently bound lysine, resulting in free PLP and lysine in a neutral state.
Step 3. Lys145 deprotonates the CH adjacent to the bound amine, resulting in double bond rearrangement as the PLP acts as an electron sink.
Step 4. The PLP feeds the electrons back, resulting in the C=C attached to the aromatic ring deprotonates Lys145.
Step 5. Lys145 deprotonates water, which initiates a nucleophilic attack on the carbon of the C=N group in an addition reaction.
Step 6. The secondary amine deprotonates the attached hydroxyl group, initiating an elimination which releases 2-oxoglutarate.
Step 7. The amine of PMP initiates a nucleophilic attack on the carbonyl carbon of pyruvate. The oxyanion deprotonates the newly formed secondary amine in the first step of a Schiff base formation.
Step 8. The secondary amine initiates an elimination, forming the Schiff base and releasing water with concomitant deprotonation of Lys145.
Step 9. Lys145 deprotonates the CH2 adjacent to the nitrogen, resulting in double bond rearrangement as the PLP acts as an electron sink.
Step 10. The PLP feeds the electrons back, the N+=C bond deprotonates Lys145.
Step 11. The amine of Lys145 attacks the PLP in a nucleophilic addition reaction, the secondary amine of the attached substrate reprotonates from the bound Lys145.
Step 12. The secondary amine that results from the initial attack initiates an elimination of the covalently bound product, resulting in alanine and the regenerated PLP cofactor.
Chemical components: bimolecular nucleophilic addition, enzyme-substrate complex formation, intermediate terminated, native state of cofactor regenerated, overall product formed, native state of enzyme regenerated, enzyme-substrate complex cleavage, unimolecular elimination by the conjugate base, intermediate collapse, dehydration, cofactor used, overall reactant used, schiff base formed, intermediate formation, proton transfer, intramolecular elimination
References: (PMID:9930994); (PMID:9749913); (PMID:9538014); (PMID:2914916); (PMID:7626635)

Catalytic residues:
- Lys146 (Lys145 in PDB 1daa chain A, CATH 3.20.10.10): covalently attached, electron pair acceptor, electron pair donor, hydrogen bond acceptor, hydrogen bond donor, nucleofuge, nucleophile, proton acceptor, proton donor
- Tyr32 (Tyr31 in PDB 1daa chain A, CATH 3.30.470.10): electrostatic stabiliser, hydrogen bond acceptor, hydrogen bond donor
- Leu202 (Leu201 in PDB 1daa chain A, CATH 3.20.10.10): steric role, van der waals interaction
- Glu178 (Glu177 in PDB 1daa chain A, CATH 3.20.10.10): activator, electrostatic stabiliser, hydrogen bond acceptor

The enzyme is D-alanine transaminase (EC 2.6.1.21), M-CSA entry 66. Reference protein: dat (P19938) of Bacillus sp. (strain YM-1).
D-Amino acid aminotransferase (D-aAt) catalyses the transamination of various D-amino acids, forming their respective keto acids. The enzyme has no sequence similarity to the well studied L-amino acid aminotransferase but does have significant sequence overlap with a bacterial branched-chain L-amino acid aminotransferase and 4-amino-4-deoxychorismate lyase. D-aAt is essential for the synthesis of bacterial cell wall components and has been a target of research in the development of antimicrobial agents. Acts on the D-isomers of alanine, leucine, aspartate, glutamate, aminobutyrate, norvaline and asparagine. The enzyme transfers an amino group from a substrate D-amino acid to the pyridoxal phosphate cofactor to form pyridoxamine and an alpha-keto acid in the first half-reaction. The second-half reaction is the reverse of the first, transferring the amino group from the pyridoxamine to a second alpha-keto acid to form the product D-amino acid via a ping-pong mechanism. This is an important process in the formation of D-alanine and D-glutamate, which are essential bacterial cell wall components.
